Recon3D: Transport, extracellular (part 11 of 22)
Organism: Homo sapiens
2851 reactions and 317 genes.

1250. Zinc (Zn2+)-Iron (Fe2+) Permease (Zip), Tcdb:2.A.53.2.2
   Bicarbonate [cytosol] + Sulfate [extracellular space] => Bicarbonate [extracellular space] + Sulfate [cytosol]
   Genes: SLC26A1
   Evidence: PMID 12759755

1251. Transport of 5-Hydroxyindoleacetate
   Sulfate [cytosol] + 5-Hydroxyindoleacetate [extracellular space] <=> 5-Hydroxyindoleacetate [cytosol] + Sulfate [extracellular space]
   Genes: SLC4A1

1252. Transport of Quinolinic Acid
   Sulfate [cytosol] + Quinolinic Acid [extracellular space] <=> Quinolinic Acid [cytosol] + Sulfate [extracellular space]
   Genes: SLC22A6

1253. Transport of Methylmalonate, Antiport with Sulphate
   Sulfate [extracellular space] + Methylmalonate [cytosol] <=> Sulfate [cytosol] + Methylmalonate [extracellular space]
   Evidence: PMID 18213522
   Note: In agreement with these observations, brain mitochondrial swelling experiments indicate that MMA is an important inhibitor of succinate transport by the dicarboxylate carrier.

1254. Transport of Methylmalonate, Antiport with Sulphite
   Methylmalonate [cytosol] + Sulfite [extracellular space] <=> Sulfite [cytosol] + Methylmalonate [extracellular space]
   Evidence: PMID 18213522
   Note: In agreement with these observations, brain mitochondrial swelling experiments indicate that MMA is an important inhibitor of succinate transport by the dicarboxylate carrier.

1255. Transport of Methylmalonate, Antiport with Thio-Sulphate
   Thiosulfate [extracellular space] + Methylmalonate [cytosol] <=> Thiosulfate [cytosol] + Methylmalonate [extracellular space]
   Evidence: PMID 18213522
   Note: In agreement with these observations, brain mitochondrial swelling experiments indicate that MMA is an important inhibitor of succinate transport by the dicarboxylate carrier.

1256. Transport of Methylmalonate, Antiport with Phsophate
   Orthophosphate [extracellular space] + Methylmalonate [cytosol] <=> Orthophosphate [cytosol] + Methylmalonate [extracellular space]
   Evidence: PMID 18213522
   Note: In agreement with these observations, brain mitochondrial swelling experiments indicate that MMA is an important inhibitor of succinate transport by the dicarboxylate carrier.

1257. Thiosulfate Transport via Sodium Symport
   3 Sodium [extracellular space] + Thiosulfate [extracellular space] <=> 3 Sodium [cytosol] + Thiosulfate [cytosol]
   Genes: SLC13A1
   Evidence: PMID 10811962, 11161786

1258. HMR 3951
   Sodium [cytosol] + Sulfite [cytosol] <=> Sodium [extracellular space] + Sulfite [extracellular space]

1259. HMR_7700
   3 Sodium [extracellular space] + Sulfate [extracellular space] => 3 Sodium [cytosol] + Sulfate [cytosol]
   Genes: SLC13A1

1260. HMR_9590
   2 H+ [extracellular space] + Sulfate [extracellular space] => 2 H+ [cytosol] + Sulfate [cytosol]
   Genes: SLC26A1 or SLC26A2

1261. Folate Transport by Folate Receptors
   Folate [extracellular space] => Folate [cytosol]
   Genes: FOLR1 or FOLR2 or FOLR3
   Evidence: PMID 14739191, 14977409, 14998787, 16109384, 16171773, 16750224

1262. Ursodeoxycholic acid transport via sodium cotransport
   2 Sodium [extracellular space] + Ursodeoxycholate [extracellular space] => 2 Sodium [cytosol] + Ursodeoxycholate [cytosol]
   Genes: (SLC10A1) or (SLC10A2)
   Evidence: PMID 25210150, 26579438
   Note: The Na+-taurocholic acid co-transporting polypeptide (NTCP; SLC10A1) is one of the main transporters on the sinusoidal membrane of the hepatocytes. The apical sodium dependent bile acid transporter (ASBT; SLC10A2) is the major transporter on the brush border membrane of  the ileal enterocyte. AH

1263. Organic Anion Transporter 5 Utilized Transport
   Prostaglandin I2 [extracellular space] <=> Prostaglandin I2 [cytosol]
   Genes: SLC22A10
   Evidence: PMID 11023036, 12739169, 12856180, 12883891, 1554704, 18021224, 4553030, 793184, 8725559, 8781017

1264. Formation of Prostaglandin I2
   Prostaglandin I2 <=> 15-Keto-Prostaglandin F2A  (cytosol)
   Evidence: PMID 21962087
   Note: smiley solution for gap filling. Removed water from reactant side for mass balance.

1265. Organic Anion Transporter 5 Utilized Transport
   Prostaglandin H2 [extracellular space] <=> Prostaglandin H2 [cytosol]
   Genes: SLC22A10
   Evidence: PMID 11023036, 12739169, 12856180, 12883891, 1554704, 18021224, 4553030, 793184, 8725559, 8781017

1266. Prostaglandin Uniport
   Prostaglandin F2Alpha [extracellular space] <=> Prostaglandin F2Alpha [cytosol]
   Genes: SLC22A2 or SLC22A2 or SLC22A1
   Evidence: PMID 12827517, 12883891, 9187257
   Note: electrogenic, Na indepdendent & rev NJ

1267. Resistance-Nodulation-Cell Division (Rnd) Tcdb:2.A.60.1.5
   Bicarbonate [cytosol] + S-Glutathionyl-Ethacrynic-Acid [cytosol] + Prostaglandin-E3 [extracellular space] => Bicarbonate [extracellular space] + S-Glutathionyl-Ethacrynic-Acid [extracellular space] + Prostaglandin-E3 [cytosol]
   Genes: SLCO1B1
   Evidence: PMID 11076396, 14579113

1268. Prostaglandine E1 Transport (ATP-Dependent), EC 2.8.2.2
   H2O [cytosol] + ATP [cytosol] + Prostaglandin E1 [cytosol] => H+ [cytosol] + ADP [cytosol] + Orthophosphate [cytosol] + Prostaglandin E1 [extracellular space]
   Genes: ABCC4
   Evidence: PMID 11447229, 12637526, 12835412

1269. Resistance-Nodulation-Cell Division (Rnd) Tcdb:2.A.60.1.5
   Bicarbonate [cytosol] + Prostaglandin E1 [extracellular space] + Glutathionyl-Leuc4 [cytosol] => Bicarbonate [extracellular space] + Prostaglandin E1 [cytosol] + Glutathionyl-Leuc4 [extracellular space]
   Genes: SLCO1B1
   Evidence: PMID 11076396, 14579113

1270. Organic Anion Transporter 5 Utilized Transport
   Prostaglandin E1 [extracellular space] <=> Prostaglandin E1 [cytosol]
   Genes: SLC22A10
   Evidence: PMID 11023036, 12739169, 12856180, 12883891, 1554704, 18021224, 4553030, 793184, 8725559, 8781017

1271. Resistance-Nodulation-Cell Division (Rnd) Tcdb:2.A.60.1.5
   Bicarbonate [cytosol] + Prostaglandin E1 [extracellular space] + 1-(S-Glutathionyl)-2,4-Dinitrobenzene [cytosol] => Bicarbonate [extracellular space] + Prostaglandin E1 [cytosol] + 1-(S-Glutathionyl)-2,4-Dinitrobenzene [extracellular space]
   Genes: SLCO1B1
   Evidence: PMID 11076396, 14579113

1272. Resistance-Nodulation-Cell Division (Rnd) Tcdb:2.A.60.1.5
   Bicarbonate [cytosol] + Prostaglandin E1 [extracellular space] + S-Glutathionyl-Ethacrynic-Acid [cytosol] => Bicarbonate [extracellular space] + Prostaglandin E1 [cytosol] + S-Glutathionyl-Ethacrynic-Acid [extracellular space]
   Genes: SLCO1B1
   Evidence: PMID 11076396, 14579113

1273. Resistance-Nodulation-Cell Division (Rnd) Tcdb:2.A.60.1.5
   Bicarbonate [cytosol] + S-Glutathionyl-Ethacrynic-Acid [cytosol] + Prostaglandin-A2 [extracellular space] => Bicarbonate [extracellular space] + S-Glutathionyl-Ethacrynic-Acid [extracellular space] + Prostaglandin-A2 [cytosol]
   Genes: SLCO1B1
   Evidence: PMID 11076396, 14579113

1274. Arachidonate (N-C18:1) Transport by FATP
   ATP [cytosol] + CoA [cytosol] + Arachidonate [extracellular space] => AMP [cytosol] + Diphosphate [cytosol] + Arachidonoyl Coenzyme A [cytosol]
   Genes: SLC27A1 or SLC27A4

1275. Transport of Iodide via Uniport
   Iodide [extracellular space] <=> Iodide [cytosol]
   Genes: SLC5A8
   Evidence: PMID 1217270

1276. Na+ / Iodide Symport
   2 Sodium [extracellular space] + Iodide [extracellular space] <=> 2 Sodium [cytosol] + Iodide [cytosol]
   Genes: SLC5A5
   Evidence: PMID 10893432, 11034615, 12679487, 12748858, 15546855, 8559252, 8806637, 9341168

1277. HMR 6989
   Sodium [extracellular space] + Iodide [extracellular space] => Sodium [cytosol] + Iodide [cytosol]
   Genes: SLC5A5

1278. Resistance-Nodulation-Cell Division (Rnd) Tcdb:2.A.60.1.5
   Bicarbonate [cytosol] + Leukotriene D4 [extracellular space] + Glutathionyl-Leuc4 [cytosol] => Bicarbonate [extracellular space] + Leukotriene D4 [cytosol] + Glutathionyl-Leuc4 [extracellular space]
   Genes: SLCO1B1
   Evidence: PMID 11076396, 14579113

1279. Transport of Leukotriene D4
   Leukotriene D4 [extracellular space] <=> Leukotriene D4 [cytosol]
   Evidence: PMID 10358072, 12507753, 9334206

1280. Resistance-Nodulation-Cell Division (Rnd) Tcdb:2.A.60.1.5
   Bicarbonate [cytosol] + Glutathionyl-Leuc4 [cytosol] + W-Hydroxyl Arachidonic Acid [extracellular space] => Bicarbonate [extracellular space] + Glutathionyl-Leuc4 [extracellular space] + W-Hydroxyl Arachidonic Acid [cytosol]
   Genes: SLCO1B1
   Evidence: PMID 11076396, 14579113

1281. Organic Anion Transporter 5 Utilized Transport
   W-Hydroxyl Arachidonic Acid [extracellular space] <=> W-Hydroxyl Arachidonic Acid [cytosol]
   Genes: SLC22A10
   Evidence: PMID 11023036, 12739169, 12856180, 12883891, 1554704, 18021224, 4553030, 793184, 8725559, 8781017

1282. Transport of W-Hydroxyl Arachidonic Acid, Active Transport
   H2O [cytosol] + ATP [cytosol] + W-Hydroxyl Arachidonic Acid [cytosol] => H+ [cytosol] + ADP [cytosol] + Orthophosphate [cytosol] + W-Hydroxyl Arachidonic Acid [extracellular space]
   Evidence: PMID 24653705, 9831619, 5555776, 23104810
   Note: energy required for efflux of long chain fatty acids. We surmised that E. coli already possesses the ability to secrete FFA via native drug efflux pumps or other transport machinery and sought to identify the genes responsible in this study such that they could be overexpressed to allow improved production of FFA.

1283. Resistance-Nodulation-Cell Division (Rnd) Tcdb:2.A.60.1.5
   Bicarbonate [cytosol] + 1-(S-Glutathionyl)-2,4-Dinitrobenzene [cytosol] + W-Hydroxyl Arachidonic Acid [extracellular space] => Bicarbonate [extracellular space] + 1-(S-Glutathionyl)-2,4-Dinitrobenzene [extracellular space] + W-Hydroxyl Arachidonic Acid [cytosol]
   Genes: SLCO1B1
   Evidence: PMID 11076396, 14579113

1284. Transport of W-Hydroxyl Arachidonic Acid, Diffusion
   W-Hydroxyl Arachidonic Acid [cytosol] <=> W-Hydroxyl Arachidonic Acid [extracellular space]
   Note: no evidence for such reaction,diffusion is assumed.

1285. Resistance-Nodulation-Cell Division (Rnd) Tcdb:2.A.60.1.5
   Bicarbonate [cytosol] + S-Glutathionyl-Ethacrynic-Acid [cytosol] + W-Hydroxyl Arachidonic Acid [extracellular space] => Bicarbonate [extracellular space] + S-Glutathionyl-Ethacrynic-Acid [extracellular space] + W-Hydroxyl Arachidonic Acid [cytosol]
   Genes: SLCO1B1
   Evidence: PMID 11076396, 14579113

1286. Resistance-Nodulation-Cell Division (Rnd) Tcdb:2.A.60.1.5
   Bicarbonate [cytosol] + Glutathionyl-Leuc4 [cytosol] + 9S,11,15S-Trihydroxy-Thromboxa-5Z,13E-Dien-1-Oic Acid [extracellular space] => Bicarbonate [extracellular space] + Glutathionyl-Leuc4 [extracellular space] + 9S,11,15S-Trihydroxy-Thromboxa-5Z,13E-Dien-1-Oic Acid [cytosol]
   Genes: SLCO1B1
   Evidence: PMID 11076396, 14579113

1287. Resistance-Nodulation-Cell Division (Rnd) Tcdb:2.A.60.1.5
   Bicarbonate [cytosol] + Leukotriene A4 [extracellular space] + Glutathionyl-Leuc4 [cytosol] => Bicarbonate [extracellular space] + Leukotriene A4 [cytosol] + Glutathionyl-Leuc4 [extracellular space]
   Genes: SLCO1B1
   Evidence: PMID 11076396, 14579113

1288. Transport of Leukotriene A4
   Leukotriene A4 [extracellular space] <=> Leukotriene A4 [cytosol]
   Genes: SLC22A10
   Evidence: PMID 15987839, 9927705

1289. Resistance-Nodulation-Cell Division (Rnd) Tcdb:2.A.60.1.5
   Bicarbonate [cytosol] + Leukotriene B4 [extracellular space] + Glutathionyl-Leuc4 [cytosol] => Bicarbonate [extracellular space] + Leukotriene B4 [cytosol] + Glutathionyl-Leuc4 [extracellular space]
   Genes: SLCO1B1
   Evidence: PMID 11076396, 14579113

1290. Transport of Leukotriene B4
   Leukotriene B4 [extracellular space] <=> Leukotriene B4 [cytosol]
   Genes: SLC22A10

1291. Resistance-Nodulation-Cell Division (Rnd) Tcdb:2.A.60.1.5
   Bicarbonate [cytosol] + Leukotriene E4 [extracellular space] + Glutathionyl-Leuc4 [cytosol] => Bicarbonate [extracellular space] + Leukotriene E4 [cytosol] + Glutathionyl-Leuc4 [extracellular space]
   Genes: SLCO1B1
   Evidence: PMID 11076396, 14579113

1292. Transport of Leukotriene E4
   Leukotriene E4 [extracellular space] <=> Leukotriene E4 [cytosol]
   Genes: SLC22A10

1293. Resistance-Nodulation-Cell Division (Rnd) Tcdb:2.A.60.1.5
   Bicarbonate [cytosol] + Leukotriene F4 [extracellular space] + Glutathionyl-Leuc4 [cytosol] => Bicarbonate [extracellular space] + Leukotriene F4 [cytosol] + Glutathionyl-Leuc4 [extracellular space]
   Genes: SLCO1B1
   Evidence: PMID 11076396, 14579113

1294. Transport of Leukotriene F4
   Leukotriene F4 [extracellular space] <=> Leukotriene F4 [cytosol]
   Genes: SLC22A10

1295. Resistance-Nodulation-Cell Division (Rnd) Tcdb:2.A.60.1.5
   Bicarbonate [cytosol] + Mono(Glucosyluronic Acid)Bilirubin [extracellular space] + Glutathionyl-Leuc4 [cytosol] => Bicarbonate [extracellular space] + Mono(Glucosyluronic Acid)Bilirubin [cytosol] + Glutathionyl-Leuc4 [extracellular space]
   Genes: SLCO1B1
   Evidence: PMID 11076396, 14579113

1296. Resistance-Nodulation-Cell Division (Rnd) Tcdb:2.A.60.1.5
   Bicarbonate [cytosol] + Glutathionyl-Leuc4 [cytosol] + Prostaglandin-A1 [extracellular space] => Bicarbonate [extracellular space] + Glutathionyl-Leuc4 [extracellular space] + Prostaglandin-A1 [cytosol]
   Genes: SLCO1B1
   Evidence: PMID 11076396, 14579113

1297. Resistance-Nodulation-Cell Division (Rnd) Tcdb:2.A.60.1.5
   Bicarbonate [cytosol] + Glutathionyl-Leuc4 [cytosol] + Prostaglandin-B1 [extracellular space] => Bicarbonate [extracellular space] + Glutathionyl-Leuc4 [extracellular space] + Prostaglandin-B1 [cytosol]
   Genes: SLCO1B1
   Evidence: PMID 11076396, 14579113

1298. Resistance-Nodulation-Cell Division (Rnd) Tcdb:2.A.60.1.5
   Bicarbonate [cytosol] + Glutathionyl-Leuc4 [cytosol] + Prostaglandin-B2 [extracellular space] => Bicarbonate [extracellular space] + Glutathionyl-Leuc4 [extracellular space] + Prostaglandin-B2 [cytosol]
   Genes: SLCO1B1
   Evidence: PMID 11076396, 14579113

1299. Resistance-Nodulation-Cell Division (Rnd) Tcdb:2.A.60.1.5
   Bicarbonate [cytosol] + Glutathionyl-Leuc4 [cytosol] + Prostaglandin-C1 [extracellular space] => Bicarbonate [extracellular space] + Glutathionyl-Leuc4 [extracellular space] + Prostaglandin-C1 [cytosol]
   Genes: SLCO1B1
   Evidence: PMID 11076396, 14579113

1300. Resistance-Nodulation-Cell Division (Rnd) Tcdb:2.A.60.1.5
   Bicarbonate [cytosol] + Glutathionyl-Leuc4 [cytosol] + Prostaglandin-C2 [extracellular space] => Bicarbonate [extracellular space] + Glutathionyl-Leuc4 [extracellular space] + Prostaglandin-C2 [cytosol]
   Genes: SLCO1B1
   Evidence: PMID 11076396, 14579113

1301. Resistance-Nodulation-Cell Division (Rnd) Tcdb:2.A.60.1.5
   Bicarbonate [cytosol] + Glutathionyl-Leuc4 [cytosol] + Prostaglandin-D1 [extracellular space] => Bicarbonate [extracellular space] + Glutathionyl-Leuc4 [extracellular space] + Prostaglandin-D1 [cytosol]
   Genes: SLCO1B1
   Evidence: PMID 11076396, 14579113

1302. Resistance-Nodulation-Cell Division (Rnd) Tcdb:2.A.60.1.5
   Bicarbonate [cytosol] + Prostaglandin D2 [extracellular space] + Glutathionyl-Leuc4 [cytosol] => Bicarbonate [extracellular space] + Prostaglandin D2 [cytosol] + Glutathionyl-Leuc4 [extracellular space]
   Genes: SLCO1B1
   Evidence: PMID 11076396, 14579113

1303. Organic Anion Transporter 5 Utilized Transport
   Prostaglandin D2 [extracellular space] <=> Prostaglandin D2 [cytosol]
   Genes: SLC22A10
   Evidence: PMID 11023036, 12739169, 12856180, 12883891, 1554704, 18021224, 4553030, 793184, 8725559, 8781017

1304. Resistance-Nodulation-Cell Division (Rnd) Tcdb:2.A.60.1.5
   Bicarbonate [cytosol] + Glutathionyl-Leuc4 [cytosol] + Prostaglandin-D3 [extracellular space] => Bicarbonate [extracellular space] + Glutathionyl-Leuc4 [extracellular space] + Prostaglandin-D3 [cytosol]
   Genes: SLCO1B1
   Evidence: PMID 11076396, 14579113

1305. Resistance-Nodulation-Cell Division (Rnd) Tcdb:2.A.60.1.5
   Bicarbonate [cytosol] + Glutathionyl-Leuc4 [cytosol] + Prostaglandin-F1Alpha [extracellular space] => Bicarbonate [extracellular space] + Glutathionyl-Leuc4 [extracellular space] + Prostaglandin-F1Alpha [cytosol]
   Genes: SLCO1B1
   Evidence: PMID 11076396, 14579113

1306. Resistance-Nodulation-Cell Division (Rnd) Tcdb:2.A.60.1.5
   Bicarbonate [cytosol] + Prostaglandin F2Alpha [extracellular space] + Glutathionyl-Leuc4 [cytosol] => Bicarbonate [extracellular space] + Prostaglandin F2Alpha [cytosol] + Glutathionyl-Leuc4 [extracellular space]
   Genes: SLCO1B1
   Evidence: PMID 11076396, 14579113

1307. Resistance-Nodulation-Cell Division (Rnd) Tcdb:2.A.60.1.5
   Bicarbonate [cytosol] + Glutathionyl-Leuc4 [cytosol] + Prostaglandin-F2Beta [extracellular space] => Bicarbonate [extracellular space] + Glutathionyl-Leuc4 [extracellular space] + Prostaglandin-F2Beta [cytosol]
   Genes: SLCO1B1
   Evidence: PMID 11076396, 14579113

1308. Resistance-Nodulation-Cell Division (Rnd) Tcdb:2.A.60.1.5
   Bicarbonate [cytosol] + Glutathionyl-Leuc4 [cytosol] + Prostaglandin-G2 [extracellular space] => Bicarbonate [extracellular space] + Glutathionyl-Leuc4 [extracellular space] + Prostaglandin-G2 [cytosol]
   Genes: SLCO1B1
   Evidence: PMID 11076396, 14579113

1309. Resistance-Nodulation-Cell Division (Rnd) Tcdb:2.A.60.1.5
   Bicarbonate [cytosol] + Prostaglandin H2 [extracellular space] + Glutathionyl-Leuc4 [cytosol] => Bicarbonate [extracellular space] + Prostaglandin H2 [cytosol] + Glutathionyl-Leuc4 [extracellular space]
   Genes: SLCO1B1
   Evidence: PMID 11076396, 14579113

1310. Resistance-Nodulation-Cell Division (Rnd) Tcdb:2.A.60.1.5
   Bicarbonate [cytosol] + Prostaglandin I2 [extracellular space] + Glutathionyl-Leuc4 [cytosol] => Bicarbonate [extracellular space] + Prostaglandin I2 [cytosol] + Glutathionyl-Leuc4 [extracellular space]
   Genes: SLCO1B1
   Evidence: PMID 11076396, 14579113

1311. Estrone-Sulphate Transport by ABCa8
   H2O [cytosol] + ATP [cytosol] + Estrone 3-Sulfate [extracellular space] => H+ [cytosol] + ADP [cytosol] + Orthophosphate [cytosol] + Estrone 3-Sulfate [cytosol]
   Genes: ABCA8

1312. Resistance-Nodulation-Cell Division (Rnd) Tcdb:2.A.60.1.5
   Bicarbonate [cytosol] + Leukotriene D4 [extracellular space] + S-Glutathionyl-Ethacrynic-Acid [cytosol] => Bicarbonate [extracellular space] + Leukotriene D4 [cytosol] + S-Glutathionyl-Ethacrynic-Acid [extracellular space]
   Genes: SLCO1B1
   Evidence: PMID 11076396, 14579113

1313. Resistance-Nodulation-Cell Division (Rnd) Tcdb:2.A.60.1.5
   Bicarbonate [cytosol] + S-Glutathionyl-Ethacrynic-Acid [cytosol] + 9S,11,15S-Trihydroxy-Thromboxa-5Z,13E-Dien-1-Oic Acid [extracellular space] => Bicarbonate [extracellular space] + S-Glutathionyl-Ethacrynic-Acid [extracellular space] + 9S,11,15S-Trihydroxy-Thromboxa-5Z,13E-Dien-1-Oic Acid [cytosol]
   Genes: SLCO1B1
   Evidence: PMID 11076396, 14579113

1314. Resistance-Nodulation-Cell Division (Rnd) Tcdb:2.A.60.1.5
   Bicarbonate [cytosol] + Leukotriene A4 [extracellular space] + S-Glutathionyl-Ethacrynic-Acid [cytosol] => Bicarbonate [extracellular space] + Leukotriene A4 [cytosol] + S-Glutathionyl-Ethacrynic-Acid [extracellular space]
   Genes: SLCO1B1
   Evidence: PMID 11076396, 14579113

1315. Resistance-Nodulation-Cell Division (Rnd) Tcdb:2.A.60.1.5
   Bicarbonate [cytosol] + Leukotriene B4 [extracellular space] + S-Glutathionyl-Ethacrynic-Acid [cytosol] => Bicarbonate [extracellular space] + Leukotriene B4 [cytosol] + S-Glutathionyl-Ethacrynic-Acid [extracellular space]
   Genes: SLCO1B1
   Evidence: PMID 11076396, 14579113

1316. Resistance-Nodulation-Cell Division (Rnd) Tcdb:2.A.60.1.5
   Bicarbonate [cytosol] + Leukotriene E4 [extracellular space] + S-Glutathionyl-Ethacrynic-Acid [cytosol] => Bicarbonate [extracellular space] + Leukotriene E4 [cytosol] + S-Glutathionyl-Ethacrynic-Acid [extracellular space]
   Genes: SLCO1B1
   Evidence: PMID 11076396, 14579113

1317. Resistance-Nodulation-Cell Division (Rnd) Tcdb:2.A.60.1.5
   Bicarbonate [cytosol] + Leukotriene F4 [extracellular space] + S-Glutathionyl-Ethacrynic-Acid [cytosol] => Bicarbonate [extracellular space] + Leukotriene F4 [cytosol] + S-Glutathionyl-Ethacrynic-Acid [extracellular space]
   Genes: SLCO1B1
   Evidence: PMID 11076396, 14579113

1318. Resistance-Nodulation-Cell Division (Rnd) Tcdb:2.A.60.1.5
   Bicarbonate [cytosol] + Mono(Glucosyluronic Acid)Bilirubin [extracellular space] + S-Glutathionyl-Ethacrynic-Acid [cytosol] => Bicarbonate [extracellular space] + Mono(Glucosyluronic Acid)Bilirubin [cytosol] + S-Glutathionyl-Ethacrynic-Acid [extracellular space]
   Genes: SLCO1B1
   Evidence: PMID 11076396, 14579113

1319. Resistance-Nodulation-Cell Division (Rnd) Tcdb:2.A.60.1.5
   Bicarbonate [cytosol] + S-Glutathionyl-Ethacrynic-Acid [cytosol] + Prostaglandin-A1 [extracellular space] => Bicarbonate [extracellular space] + S-Glutathionyl-Ethacrynic-Acid [extracellular space] + Prostaglandin-A1 [cytosol]
   Genes: SLCO1B1
   Evidence: PMID 11076396, 14579113

1320. Resistance-Nodulation-Cell Division (Rnd) Tcdb:2.A.60.1.5
   Bicarbonate [cytosol] + S-Glutathionyl-Ethacrynic-Acid [cytosol] + Prostaglandin-B1 [extracellular space] => Bicarbonate [extracellular space] + S-Glutathionyl-Ethacrynic-Acid [extracellular space] + Prostaglandin-B1 [cytosol]
   Genes: SLCO1B1
   Evidence: PMID 11076396, 14579113

1321. Resistance-Nodulation-Cell Division (Rnd) Tcdb:2.A.60.1.5
   Bicarbonate [cytosol] + S-Glutathionyl-Ethacrynic-Acid [cytosol] + Prostaglandin-B2 [extracellular space] => Bicarbonate [extracellular space] + S-Glutathionyl-Ethacrynic-Acid [extracellular space] + Prostaglandin-B2 [cytosol]
   Genes: SLCO1B1
   Evidence: PMID 11076396, 14579113

1322. Resistance-Nodulation-Cell Division (Rnd) Tcdb:2.A.60.1.5
   Bicarbonate [cytosol] + S-Glutathionyl-Ethacrynic-Acid [cytosol] + Prostaglandin-C1 [extracellular space] => Bicarbonate [extracellular space] + S-Glutathionyl-Ethacrynic-Acid [extracellular space] + Prostaglandin-C1 [cytosol]
   Genes: SLCO1B1
   Evidence: PMID 11076396, 14579113

1323. Resistance-Nodulation-Cell Division (Rnd) Tcdb:2.A.60.1.5
   Bicarbonate [cytosol] + S-Glutathionyl-Ethacrynic-Acid [cytosol] + Prostaglandin-C2 [extracellular space] => Bicarbonate [extracellular space] + S-Glutathionyl-Ethacrynic-Acid [extracellular space] + Prostaglandin-C2 [cytosol]
   Genes: SLCO1B1
   Evidence: PMID 11076396, 14579113

1324. Resistance-Nodulation-Cell Division (Rnd) Tcdb:2.A.60.1.5
   Bicarbonate [cytosol] + S-Glutathionyl-Ethacrynic-Acid [cytosol] + Prostaglandin-D1 [extracellular space] => Bicarbonate [extracellular space] + S-Glutathionyl-Ethacrynic-Acid [extracellular space] + Prostaglandin-D1 [cytosol]
   Genes: SLCO1B1
   Evidence: PMID 11076396, 14579113

1325. Resistance-Nodulation-Cell Division (Rnd) Tcdb:2.A.60.1.5
   Bicarbonate [cytosol] + Prostaglandin D2 [extracellular space] + S-Glutathionyl-Ethacrynic-Acid [cytosol] => Bicarbonate [extracellular space] + Prostaglandin D2 [cytosol] + S-Glutathionyl-Ethacrynic-Acid [extracellular space]
   Genes: SLCO1B1
   Evidence: PMID 11076396, 14579113

1326. Resistance-Nodulation-Cell Division (Rnd) Tcdb:2.A.60.1.5
   Bicarbonate [cytosol] + S-Glutathionyl-Ethacrynic-Acid [cytosol] + Prostaglandin-D3 [extracellular space] => Bicarbonate [extracellular space] + S-Glutathionyl-Ethacrynic-Acid [extracellular space] + Prostaglandin-D3 [cytosol]
   Genes: SLCO1B1
   Evidence: PMID 11076396, 14579113

1327. Resistance-Nodulation-Cell Division (Rnd) Tcdb:2.A.60.1.5
   Bicarbonate [cytosol] + S-Glutathionyl-Ethacrynic-Acid [cytosol] + Prostaglandin-F1Alpha [extracellular space] => Bicarbonate [extracellular space] + S-Glutathionyl-Ethacrynic-Acid [extracellular space] + Prostaglandin-F1Alpha [cytosol]
   Genes: SLCO1B1
   Evidence: PMID 11076396, 14579113

1328. Resistance-Nodulation-Cell Division (Rnd) Tcdb:2.A.60.1.5
   Bicarbonate [cytosol] + Prostaglandin F2Alpha [extracellular space] + S-Glutathionyl-Ethacrynic-Acid [cytosol] => Bicarbonate [extracellular space] + Prostaglandin F2Alpha [cytosol] + S-Glutathionyl-Ethacrynic-Acid [extracellular space]
   Genes: SLCO1B1
   Evidence: PMID 11076396, 14579113

1329. Resistance-Nodulation-Cell Division (Rnd) Tcdb:2.A.60.1.5
   Bicarbonate [cytosol] + S-Glutathionyl-Ethacrynic-Acid [cytosol] + Prostaglandin-F2Beta [extracellular space] => Bicarbonate [extracellular space] + S-Glutathionyl-Ethacrynic-Acid [extracellular space] + Prostaglandin-F2Beta [cytosol]
   Genes: SLCO1B1
   Evidence: PMID 11076396, 14579113

1330. Resistance-Nodulation-Cell Division (Rnd) Tcdb:2.A.60.1.5
   Bicarbonate [cytosol] + S-Glutathionyl-Ethacrynic-Acid [cytosol] + Prostaglandin-G2 [extracellular space] => Bicarbonate [extracellular space] + S-Glutathionyl-Ethacrynic-Acid [extracellular space] + Prostaglandin-G2 [cytosol]
   Genes: SLCO1B1
   Evidence: PMID 11076396, 14579113

1331. Resistance-Nodulation-Cell Division (Rnd) Tcdb:2.A.60.1.5
   Bicarbonate [cytosol] + Prostaglandin H2 [extracellular space] + S-Glutathionyl-Ethacrynic-Acid [cytosol] => Bicarbonate [extracellular space] + Prostaglandin H2 [cytosol] + S-Glutathionyl-Ethacrynic-Acid [extracellular space]
   Genes: SLCO1B1
   Evidence: PMID 11076396, 14579113

1332. Resistance-Nodulation-Cell Division (Rnd) Tcdb:2.A.60.1.5
   Bicarbonate [cytosol] + Prostaglandin I2 [extracellular space] + S-Glutathionyl-Ethacrynic-Acid [cytosol] => Bicarbonate [extracellular space] + Prostaglandin I2 [cytosol] + S-Glutathionyl-Ethacrynic-Acid [extracellular space]
   Genes: SLCO1B1
   Evidence: PMID 11076396, 14579113

1333. Resistance-Nodulation-Cell Division (Rnd) Tcdb:2.A.60.1.5
   Bicarbonate [cytosol] + Mono(Glucosyluronic Acid)Bilirubin [extracellular space] + 1-(S-Glutathionyl)-2,4-Dinitrobenzene [cytosol] => Bicarbonate [extracellular space] + Mono(Glucosyluronic Acid)Bilirubin [cytosol] + 1-(S-Glutathionyl)-2,4-Dinitrobenzene [extracellular space]
   Genes: SLCO1B1
   Evidence: PMID 11076396, 14579113

1334. Resistance-Nodulation-Cell Division (Rnd) Tcdb:2.A.60.1.5
   Bicarbonate [cytosol] + Leukotriene D4 [extracellular space] + 1-(S-Glutathionyl)-2,4-Dinitrobenzene [cytosol] => Bicarbonate [extracellular space] + Leukotriene D4 [cytosol] + 1-(S-Glutathionyl)-2,4-Dinitrobenzene [extracellular space]
   Genes: SLCO1B1
   Evidence: PMID 11076396, 14579113

1335. Resistance-Nodulation-Cell Division (Rnd) Tcdb:2.A.60.1.5
   Bicarbonate [cytosol] + 1-(S-Glutathionyl)-2,4-Dinitrobenzene [cytosol] + 9S,11,15S-Trihydroxy-Thromboxa-5Z,13E-Dien-1-Oic Acid [extracellular space] => Bicarbonate [extracellular space] + 1-(S-Glutathionyl)-2,4-Dinitrobenzene [extracellular space] + 9S,11,15S-Trihydroxy-Thromboxa-5Z,13E-Dien-1-Oic Acid [cytosol]
   Genes: SLCO1B1
   Evidence: PMID 11076396, 14579113

1336. Resistance-Nodulation-Cell Division (Rnd) Tcdb:2.A.60.1.5
   Bicarbonate [cytosol] + Leukotriene A4 [extracellular space] + 1-(S-Glutathionyl)-2,4-Dinitrobenzene [cytosol] => Bicarbonate [extracellular space] + Leukotriene A4 [cytosol] + 1-(S-Glutathionyl)-2,4-Dinitrobenzene [extracellular space]
   Genes: SLCO1B1
   Evidence: PMID 11076396, 14579113

1337. Resistance-Nodulation-Cell Division (Rnd) Tcdb:2.A.60.1.5
   Bicarbonate [cytosol] + Leukotriene B4 [extracellular space] + 1-(S-Glutathionyl)-2,4-Dinitrobenzene [cytosol] => Bicarbonate [extracellular space] + Leukotriene B4 [cytosol] + 1-(S-Glutathionyl)-2,4-Dinitrobenzene [extracellular space]
   Genes: SLCO1B1
   Evidence: PMID 11076396, 14579113

1338. Resistance-Nodulation-Cell Division (Rnd) Tcdb:2.A.60.1.5
   Bicarbonate [cytosol] + Leukotriene E4 [extracellular space] + 1-(S-Glutathionyl)-2,4-Dinitrobenzene [cytosol] => Bicarbonate [extracellular space] + Leukotriene E4 [cytosol] + 1-(S-Glutathionyl)-2,4-Dinitrobenzene [extracellular space]
   Genes: SLCO1B1
   Evidence: PMID 11076396, 14579113

1339. Resistance-Nodulation-Cell Division (Rnd) Tcdb:2.A.60.1.5
   Bicarbonate [cytosol] + Leukotriene F4 [extracellular space] + 1-(S-Glutathionyl)-2,4-Dinitrobenzene [cytosol] => Bicarbonate [extracellular space] + Leukotriene F4 [cytosol] + 1-(S-Glutathionyl)-2,4-Dinitrobenzene [extracellular space]
   Genes: SLCO1B1
   Evidence: PMID 11076396, 14579113

1340. Resistance-Nodulation-Cell Division (Rnd) Tcdb:2.A.60.1.5
   Bicarbonate [cytosol] + 1-(S-Glutathionyl)-2,4-Dinitrobenzene [cytosol] + Prostaglandin-A1 [extracellular space] => Bicarbonate [extracellular space] + 1-(S-Glutathionyl)-2,4-Dinitrobenzene [extracellular space] + Prostaglandin-A1 [cytosol]
   Genes: SLCO1B1
   Evidence: PMID 11076396, 14579113

1341. Resistance-Nodulation-Cell Division (Rnd) Tcdb:2.A.60.1.5
   Bicarbonate [cytosol] + 1-(S-Glutathionyl)-2,4-Dinitrobenzene [cytosol] + Prostaglandin-B1 [extracellular space] => Bicarbonate [extracellular space] + 1-(S-Glutathionyl)-2,4-Dinitrobenzene [extracellular space] + Prostaglandin-B1 [cytosol]
   Genes: SLCO1B1
   Evidence: PMID 11076396, 14579113

1342. Resistance-Nodulation-Cell Division (Rnd) Tcdb:2.A.60.1.5
   Bicarbonate [cytosol] + 1-(S-Glutathionyl)-2,4-Dinitrobenzene [cytosol] + Prostaglandin-B2 [extracellular space] => Bicarbonate [extracellular space] + 1-(S-Glutathionyl)-2,4-Dinitrobenzene [extracellular space] + Prostaglandin-B2 [cytosol]
   Genes: SLCO1B1
   Evidence: PMID 11076396, 14579113

1343. Resistance-Nodulation-Cell Division (Rnd) Tcdb:2.A.60.1.5
   Bicarbonate [cytosol] + 1-(S-Glutathionyl)-2,4-Dinitrobenzene [cytosol] + Prostaglandin-C1 [extracellular space] => Bicarbonate [extracellular space] + 1-(S-Glutathionyl)-2,4-Dinitrobenzene [extracellular space] + Prostaglandin-C1 [cytosol]
   Genes: SLCO1B1
   Evidence: PMID 11076396, 14579113

1344. Resistance-Nodulation-Cell Division (Rnd) Tcdb:2.A.60.1.5
   Bicarbonate [cytosol] + 1-(S-Glutathionyl)-2,4-Dinitrobenzene [cytosol] + Prostaglandin-C2 [extracellular space] => Bicarbonate [extracellular space] + 1-(S-Glutathionyl)-2,4-Dinitrobenzene [extracellular space] + Prostaglandin-C2 [cytosol]
   Genes: SLCO1B1
   Evidence: PMID 11076396, 14579113

1345. Resistance-Nodulation-Cell Division (Rnd) Tcdb:2.A.60.1.5
   Bicarbonate [cytosol] + 1-(S-Glutathionyl)-2,4-Dinitrobenzene [cytosol] + Prostaglandin-D1 [extracellular space] => Bicarbonate [extracellular space] + 1-(S-Glutathionyl)-2,4-Dinitrobenzene [extracellular space] + Prostaglandin-D1 [cytosol]
   Genes: SLCO1B1
   Evidence: PMID 11076396, 14579113

1346. Resistance-Nodulation-Cell Division (Rnd) Tcdb:2.A.60.1.5
   Bicarbonate [cytosol] + Prostaglandin D2 [extracellular space] + 1-(S-Glutathionyl)-2,4-Dinitrobenzene [cytosol] => Bicarbonate [extracellular space] + Prostaglandin D2 [cytosol] + 1-(S-Glutathionyl)-2,4-Dinitrobenzene [extracellular space]
   Genes: SLCO1B1
   Evidence: PMID 11076396, 14579113

1347. Resistance-Nodulation-Cell Division (Rnd) Tcdb:2.A.60.1.5
   Bicarbonate [cytosol] + 1-(S-Glutathionyl)-2,4-Dinitrobenzene [cytosol] + Prostaglandin-D3 [extracellular space] => Bicarbonate [extracellular space] + 1-(S-Glutathionyl)-2,4-Dinitrobenzene [extracellular space] + Prostaglandin-D3 [cytosol]
   Genes: SLCO1B1
   Evidence: PMID 11076396, 14579113

1348. Resistance-Nodulation-Cell Division (Rnd) Tcdb:2.A.60.1.5
   Bicarbonate [cytosol] + 1-(S-Glutathionyl)-2,4-Dinitrobenzene [cytosol] + Prostaglandin-F1Alpha [extracellular space] => Bicarbonate [extracellular space] + 1-(S-Glutathionyl)-2,4-Dinitrobenzene [extracellular space] + Prostaglandin-F1Alpha [cytosol]
   Genes: SLCO1B1
   Evidence: PMID 11076396, 14579113

1349. Resistance-Nodulation-Cell Division (Rnd) Tcdb:2.A.60.1.5
   Bicarbonate [cytosol] + Prostaglandin F2Alpha [extracellular space] + 1-(S-Glutathionyl)-2,4-Dinitrobenzene [cytosol] => Bicarbonate [extracellular space] + Prostaglandin F2Alpha [cytosol] + 1-(S-Glutathionyl)-2,4-Dinitrobenzene [extracellular space]
   Genes: SLCO1B1
   Evidence: PMID 11076396, 14579113

1350. Resistance-Nodulation-Cell Division (Rnd) Tcdb:2.A.60.1.5
   Bicarbonate [cytosol] + 1-(S-Glutathionyl)-2,4-Dinitrobenzene [cytosol] + Prostaglandin-F2Beta [extracellular space] => Bicarbonate [extracellular space] + 1-(S-Glutathionyl)-2,4-Dinitrobenzene [extracellular space] + Prostaglandin-F2Beta [cytosol]
   Genes: SLCO1B1
   Evidence: PMID 11076396, 14579113

1351. Resistance-Nodulation-Cell Division (Rnd) Tcdb:2.A.60.1.5
   Bicarbonate [cytosol] + 1-(S-Glutathionyl)-2,4-Dinitrobenzene [cytosol] + Prostaglandin-G2 [extracellular space] => Bicarbonate [extracellular space] + 1-(S-Glutathionyl)-2,4-Dinitrobenzene [extracellular space] + Prostaglandin-G2 [cytosol]
   Genes: SLCO1B1
   Evidence: PMID 11076396, 14579113

1352. Resistance-Nodulation-Cell Division (Rnd) Tcdb:2.A.60.1.5
   Bicarbonate [cytosol] + Prostaglandin H2 [extracellular space] + 1-(S-Glutathionyl)-2,4-Dinitrobenzene [cytosol] => Bicarbonate [extracellular space] + Prostaglandin H2 [cytosol] + 1-(S-Glutathionyl)-2,4-Dinitrobenzene [extracellular space]
   Genes: SLCO1B1
   Evidence: PMID 11076396, 14579113

1353. Resistance-Nodulation-Cell Division (Rnd) Tcdb:2.A.60.1.5
   Bicarbonate [cytosol] + Prostaglandin I2 [extracellular space] + 1-(S-Glutathionyl)-2,4-Dinitrobenzene [cytosol] => Bicarbonate [extracellular space] + Prostaglandin I2 [cytosol] + 1-(S-Glutathionyl)-2,4-Dinitrobenzene [extracellular space]
   Genes: SLCO1B1
   Evidence: PMID 11076396, 14579113

1354. Deoxyinosine Transport via Diffusion
   Deoxyinosine [extracellular space] <=> Deoxyinosine [cytosol]
   Genes: SLC29A2
   Evidence: PMID 10899995

1355. D-Lactate Transport via Proton Symport
   H+ [extracellular space] + (R)-Lactate [extracellular space] <=> H+ [cytosol] + (R)-Lactate [cytosol]
   Genes: SLC16A7 or SLC16A8 or SLC16A1 or SLC16A3
   Evidence: PMID 10493836, 10510291, 11101640, 12739169, 7835905, 8476015, 9425115, 9508842, 9649795, 9786900, 9824713

1356. Transport of Demethylated Antipyrine
   Demethylated Antipyrine [extracellular space] <=> Demethylated Antipyrine [cytosol]
   Note: unknown mechanism, related cyp P450 metabolism reactions NJ

1357. Transport of Dopamine 3-0-Sulfate (Diffusion)
   Dopamine 3-O-Sulfate [cytosol] => Dopamine 3-O-Sulfate [extracellular space]
   Note: SAB excretion of dopamine sulfate

1358. Transport of Deoxyribose  via Diffusion
   2-Deoxy-D-Ribose [extracellular space] <=> 2-Deoxy-D-Ribose [cytosol]
   Evidence: PMID 9693094

1359. Transport of Deoxyuridine via_Diffusion
   Deoxyuridine [extracellular space] <=> Deoxyuridine [cytosol]
   Genes: SLC29A2
   Evidence: PMID 10899995

1360. Transport of Aflatoxin B1 Exo-8,9-Epoxide
   Aflatoxin B1 Exo-8,9-Epoxide [extracellular space] <=> Aflatoxin B1 Exo-8,9-Epoxide [cytosol]
   Note: unknown mechanism, related cyp P450 metabolism reactions NJ

1361. Transport of Hydroxylated Ebastine
   Hydroxylated Ebastine [extracellular space] <=> Hydroxylated Ebastine [cytosol]
   Note: unknown mechanism, related cyp P450 metabolism reactions NJ

1362. Transport of Ebastine
   Ebastine [extracellular space] <=> Ebastine [cytosol]
   Note: unknown mechanism, related cyp P450 metabolism reactions NJ

1363. Transport of Estradiol
   Estradiol [extracellular space] <=> Estradiol [cytosol]

1364. Glucuronidated Compound Transport, EC 2.7.7.14
   H2O [cytosol] + ATP [cytosol] + 16-Glucuronide-Estriol [cytosol] => H+ [cytosol] + ADP [cytosol] + Orthophosphate [cytosol] + 16-Glucuronide-Estriol [extracellular space]
   Genes: ABCC1
   Note: for MDR transport mechanism NJ

1365. ABC Transporter
   H2O [cytosol] + ATP [cytosol] + Estrone 3-Glucosiduronic Acid [cytosol] => H+ [cytosol] + ADP [cytosol] + Orthophosphate [cytosol] + Estrone 3-Glucosiduronic Acid [extracellular space]
   Genes: ABCC3 or ABCC3 or ABCC3
   Evidence: PMID 11850532, 9738950, 9813153
   Note: for bile acid secretion into bile NJ

1366. Transport of Iron (Fe2+)
   Iron (Fe2+) [extracellular space] => Iron (Fe2+) [cytosol]
   Evidence: PMID 12440707

1367. Transport of D-Fructose via Uniport
   D-Fructose [extracellular space] <=> D-Fructose [cytosol]
   Genes: SLC2A8 or SLC2A2 or SLC2A7 or SLC2A5 or SLC2A11
   Evidence: PMID 10821868, 10860996, 11583593, 11780753, 11882499, 12135767, 12750891, 15033637, 1634504, 1695905, 1701966, 2182619, 3399500, 8419132, 9770484

1368. D-Fructose Transport via Sodium Symport
   Sodium [extracellular space] + D-Fructose [extracellular space] <=> Sodium [cytosol] + D-Fructose [cytosol]
   Genes: SLC5A10 or SLC5A9
   Evidence: PMID 12748858, 15607332

1369. Blood Group Intracellular Transport
   Iii3Fuc-Nlc6Cer [extracellular space] <=> Iii3Fuc-Nlc6Cer [cytosol]
   Note: unknown mechanism, however these blood groups need to make it to the extracellular surface of cells NJ

1370. Blood Group Intracellular Transport
   Lea Glycolipid [extracellular space] <=> Lea Glycolipid [cytosol]
   Note: unknown mechanism, however these blood groups need to make it to the extracellular surface of cells NJ

1371. Blood Group Intracellular Transport
   (Gal)2 (GalNac)1 (Glc)1 (GlcNac)1 (LFuc)2 (Cer)1 [extracellular space] <=> (Gal)2 (GalNac)1 (Glc)1 (GlcNac)1 (LFuc)2 (Cer)1 [cytosol]
   Note: unknown mechanism, however these blood groups need to make it to the extracellular surface of cells NJ

1372. Blood Group Intracellular Transport
   Iv3-A-Neuac,Iii3-A-Fuc-Nlc4Cer [extracellular space] <=> Iv3-A-Neuac,Iii3-A-Fuc-Nlc4Cer [cytosol]
   Note: unknown mechanism, however these blood groups need to make it to the extracellular surface of cells NJ